ErbB receptor signaling network

Organism: Homo sapiens
Source: NCI-Nature Pathway Interaction Database erbb_network_pathway

Steps (the source gives no order; links and order are inferred where one step's product is used by another):

1. Complex assembly
Equation: erbB3 [integral to membrane] + neuregulin 1 beta (NRG1) [extracellular region] + ErbB2/ErbB2/HSP90 (dimer) [integral to membrane] → erbB2 [integral to membrane] + HSP90 (dimer) {inactive} + ErbB2/ErbB3/neuregulin 1 beta {active, form 4} [integral to membrane]
Where:
  ErbB2/ErbB2/HSP90 (dimer) = complex of 2 HSP90 (HSP90AA1), 2 erbB2 {inactive}
  HSP90 (dimer) {inactive} = complex of 2 HSP90 (HSP90AA1)
  ErbB2/ErbB3/neuregulin 1 beta {active, form 4} = complex of neuregulin 1 beta (NRG1), erbB2 {O4'-phospho-L-tyrosine at 1139, O4'-phospho-L-tyrosine at 1248}, erbB3 {active, O4'-phospho-L-tyrosine at 1054, O4'-phospho-L-tyrosine at 1197, O4'-phospho-L-tyrosine at 1222, O4'-phospho-L-tyrosine at 1260, O4'-phospho-L-tyrosine at 1276, O4'-phospho-L-tyrosine at 1289, O4'-phospho-L-tyrosine at 1328}
Evidence (PubMed): 11071886, 15568014
Leads to: step 3, step 18, step 5, step 19, step 7, step 9, step 11, step 20, step 21, step 13, step 16, step 22

2. Complex assembly
Equation: EGF [extracellular region] + ErbB2/ErbB2/HSP90 (dimer) [integral to membrane] + EGFR [integral to membrane] → erbB2 [integral to membrane] + HSP90 (dimer) {inactive} + EGFR/ErbB2/EGF {active} [integral to membrane]
Where:
  EGFR/ErbB2/EGF {active} = complex of erbB2 {O4'-phospho-L-tyrosine at 1139, O4'-phospho-L-tyrosine at 1248}, EGFR {O4'-phospho-L-tyrosine at 1016, O4'-phospho-L-tyrosine at 1069, O4'-phospho-L-tyrosine at 1092, O4'-phospho-L-tyrosine at 1110, O4'-phospho-L-tyrosine at 1172, O4'-phospho-L-tyrosine at 1197}, EGF
Evidence (PubMed): 3261240, 9130710, 15568014, 7509075, 1706616
Leads to: step 3, step 18, step 5, step 19, step 7, step 9, step 11, step 20, step 21, step 13, step 16, step 22

3. Complex assembly
Equation: epiregulin (EREG) [extracellular region] + erbB2 [integral to membrane] + ErbB4 [integral to membrane] → ErbB4/ErbB2/epiregulin {active} [integral to membrane]
Where:
  ErbB4/ErbB2/epiregulin {active} = complex of ErbB4 {O4'-phospho-L-tyrosine}, epiregulin (EREG), erbB2 {O4'-phospho-L-tyrosine}
Evidence (PubMed): 9556621, 9419975
Leads to: step 4

4. Complex assembly
Inputs: ErbB4/ErbB2/epiregulin {active}
Takes place in: integral to membrane

5. Complex assembly
Equation: HBEGF [extracellular region] + erbB2 [integral to membrane] + ErbB4 [integral to membrane] → ErbB4/ErbB2/HBEGF {active} [integral to membrane]
Where:
  ErbB4/ErbB2/HBEGF {active} = complex of ErbB4 {O4'-phospho-L-tyrosine}, HBEGF, erbB2 {O4'-phospho-L-tyrosine}
Evidence (PubMed): 9618494
Leads to: step 6

6. Complex assembly
Inputs: ErbB4/ErbB2/HBEGF {active}
Takes place in: integral to membrane

7. Complex assembly
Equation: neuregulin 4 (NRG4) [extracellular region] + erbB2 [integral to membrane] + ErbB4 [integral to membrane] → ErbB4/ErbB2/neuregulin 4 {active} [integral to membrane]
Where:
  ErbB4/ErbB2/neuregulin 4 {active} = complex of ErbB4 {O4'-phospho-L-tyrosine}, neuregulin 4 (NRG4), erbB2 {O4'-phospho-L-tyrosine}
Evidence (PubMed): 10348342, 17684490
Leads to: step 8

8. Complex assembly
Inputs: ErbB4/ErbB2/neuregulin 4 {active}
Takes place in: integral to membrane

9. Complex assembly
Equation: erbB2 [integral to membrane] + ErbB4 [integral to membrane] + betacellulin (BTC) [extracellular region] → ErbB4/ErbB2/betacellulin {active} [integral to membrane]
Where:
  ErbB4/ErbB2/betacellulin {active} = complex of ErbB4 {O4'-phospho-L-tyrosine}, betacellulin (BTC), erbB2 {O4'-phospho-L-tyrosine}
Evidence (PubMed): 9556621, 9618494, 8570211
Leads to: step 10

10. Complex assembly
Inputs: ErbB4/ErbB2/betacellulin {active}
Takes place in: integral to membrane

11. Complex assembly
Equation: erbB2 [integral to membrane] + erbB3 [integral to membrane] + neuregulin 2 (NRG2) [extracellular region] → ErbB2/ErbB3/neuregulin 2 {active} [integral to membrane]
Where:
  ErbB2/ErbB3/neuregulin 2 {active} = complex of erbB3 {O4'-phospho-L-tyrosine}, neruregulin 2 (NRG2), erbB2 {O4'-phospho-L-tyrosine}
Evidence (PubMed): 12466964
Leads to: step 12

12. Complex assembly
Inputs: ErbB2/ErbB3/neuregulin 2 {active}
Takes place in: integral to membrane

13. Complex assembly
Equation: erbB2 [integral to membrane] + erbB3 [integral to membrane] + neuregulin 1 beta (NRG1) [extracellular region] → ErbB2/ErbB3/neuregulin 1 beta {active, form 2} [integral to membrane]
Where:
  ErbB2/ErbB3/neuregulin 1 beta {active, form 2} = complex of neuregulin 1 beta (NRG1), erbB3 {O4'-phospho-L-tyrosine at 1054, O4'-phospho-L-tyrosine at 1197, O4'-phospho-L-tyrosine at 1222, O4'-phospho-L-tyrosine at 1260, O4'-phospho-L-tyrosine at 1276, O4'-phospho-L-tyrosine at 1289, O4'-phospho-L-tyrosine at 1328}, erbB2 {O4'-phospho-L-tyrosine at 1139, O4'-phospho-L-tyrosine at 1248}
Evidence (PubMed): 9618494, 9105049, 8188716, 8045292, 9130710
Leads to: step 14, step 15

14. Complex assembly
Inputs: ErbB2/ErbB3/neuregulin 1 beta {active, form 2}
Takes place in: integral to membrane

15. Complex assembly
Inputs: ErbB2/ErbB3/neuregulin 1 beta {active, form 2}
Takes place in: integral to membrane

16. Complex assembly
Equation: erbB2 [integral to membrane] + ErbB4 [integral to membrane] + neuregulin 1 beta (NRG1) [extracellular region] → ErbB4/ErbB2/neuregulin 1 beta {active} [integral to membrane]
Where:
  ErbB4/ErbB2/neuregulin 1 beta {active} = complex of ErbB4 {O4'-phospho-L-tyrosine}, neuregulin 1 beta (NRG1), erbB2 {O4'-phospho-L-tyrosine}
Evidence (PubMed): 7902537, 9618494, 9130710, 7929212
Leads to: step 17

17. Complex assembly
Inputs: ErbB4/ErbB2/neuregulin 1 beta {active}
Takes place in: integral to membrane

18. Complex assembly
Equation: epiregulin (EREG) [extracellular region] + erbB2 [integral to membrane] + EGFR [integral to membrane] → EGFR/ErbB2/epiregulin {active} [integral to membrane]
Where:
  EGFR/ErbB2/epiregulin {active} = complex of erbB2 {O4'-phospho-L-tyrosine at 1139, O4'-phospho-L-tyrosine at 1248}, EGFR {O4'-phospho-L-tyrosine at 1016, O4'-phospho-L-tyrosine at 1069, O4'-phospho-L-tyrosine at 1092, O4'-phospho-L-tyrosine at 1110, O4'-phospho-L-tyrosine at 1172, O4'-phospho-L-tyrosine at 1197}, epiregulin (EREG)
Evidence (PubMed): 9419975

19. Complex assembly
Equation: erbB2 [integral to membrane] + TGFA [extracellular region] + EGFR [integral to membrane] → EGFR/ErbB2/TGFA {active} [integral to membrane]
Where:
  EGFR/ErbB2/TGFA {active} = complex of erbB2 {O4'-phospho-L-tyrosine at 1139, O4'-phospho-L-tyrosine at 1248}, EGFR {O4'-phospho-L-tyrosine at 1016, O4'-phospho-L-tyrosine at 1069, O4'-phospho-L-tyrosine at 1092, O4'-phospho-L-tyrosine at 1110, O4'-phospho-L-tyrosine at 1172, O4'-phospho-L-tyrosine at 1197}, TGFA
Evidence (PubMed): 8702723

20. Complex assembly
Equation: erbB2 [integral to membrane] + betacellulin (BTC) [extracellular region] + EGFR [integral to membrane] → EGFR/ErbB2/betacellulin {active} [integral to membrane]
Where:
  EGFR/ErbB2/betacellulin {active} = complex of betacellulin (BTC), erbB2 {O4'-phospho-L-tyrosine at 1139, O4'-phospho-L-tyrosine at 1248}, EGFR {O4'-phospho-L-tyrosine at 1016, O4'-phospho-L-tyrosine at 1069, O4'-phospho-L-tyrosine at 1092, O4'-phospho-L-tyrosine at 1110, O4'-phospho-L-tyrosine at 1172, O4'-phospho-L-tyrosine at 1197}
Evidence (PubMed): 8702723

21. Complex assembly
Equation: HBEGF [extracellular region] + erbB2 [integral to membrane] + EGFR [integral to membrane] → EGFR/ErbB2/HBEGF {active} [integral to membrane]
Where:
  EGFR/ErbB2/HBEGF {active} = complex of erbB2 {O4'-phospho-L-tyrosine at 1139, O4'-phospho-L-tyrosine at 1248}, HBEGF, EGFR {O4'-phospho-L-tyrosine at 1016, O4'-phospho-L-tyrosine at 1069, O4'-phospho-L-tyrosine at 1092, O4'-phospho-L-tyrosine at 1110, O4'-phospho-L-tyrosine at 1172, O4'-phospho-L-tyrosine at 1197}
Evidence (PubMed): 9130710, 8702723, 7509075, 1706616

22. Complex assembly
Equation: erbB2 [integral to membrane] + amphiregulin (AREG) [extracellular region] + EGFR [integral to membrane] → EGFR/ErbB2/amphiregulin {active} [integral to membrane]
Where:
  EGFR/ErbB2/amphiregulin {active} = complex of erbB2 {O4'-phospho-L-tyrosine at 1139, O4'-phospho-L-tyrosine at 1248}, EGFR {O4'-phospho-L-tyrosine at 1016, O4'-phospho-L-tyrosine at 1069, O4'-phospho-L-tyrosine at 1092, O4'-phospho-L-tyrosine at 1110, O4'-phospho-L-tyrosine at 1172, O4'-phospho-L-tyrosine at 1197}, amphiregulin (AREG)
Evidence (PubMed): 7679104, 8702723, 10214951

23. Complex assembly
Equation: 2 ErbB4 JM-B [integral to membrane] + 2 neuregulin 1 beta (NRG1) [extracellular region] → ErbB4 JM-B/ErbB4 JM-B/neuregulin 1 beta/neuregulin 1 beta {active, form 2} [integral to membrane]
Where:
  ErbB4 JM-B/ErbB4 JM-B/neuregulin 1 beta/neuregulin 1 beta {active, form 2} = complex of 2 neuregulin 1 beta (NRG1), 2 ErbB4 JM-B {O4'-phospho-L-tyrosine at 1035, O4'-phospho-L-tyrosine at 1056, O4'-phospho-L-tyrosine at 1128, O4'-phospho-L-tyrosine at 1188, O4'-phospho-L-tyrosine at 1242}
Evidence (PubMed): 7929212, 18782861, 18721752
Leads to: step 24

24. Complex assembly
Inputs: ErbB4 JM-B/ErbB4 JM-B/neuregulin 1 beta/neuregulin 1 beta {active, form 2}
Takes place in: integral to membrane

25. Complex assembly
Equation: 2 EGF [extracellular region] + 2 EGFR [integral to membrane] → EGFR/EGFR/EGF/EGF {active, form 4} [integral to membrane]
Where:
  EGFR/EGFR/EGF/EGF {active, form 4} = complex of 2 EGF, 2 EGFR {O4'-phospho-L-tyrosine at 1016, O4'-phospho-L-tyrosine at 1069, O4'-phospho-L-tyrosine at 1092, O4'-phospho-L-tyrosine at 1110, O4'-phospho-L-tyrosine at 1172, O4'-phospho-L-tyrosine at 1197}
Evidence (PubMed): 9029149, 6090945, 219373, 16946702, 1688559, 7518560, 2543678
Leads to: step 26

26. Complex assembly
Inputs: EGFR/EGFR/EGF/EGF {active, form 4}
Takes place in: integral to membrane

27. Complex assembly
Equation: 2 HBEGF [extracellular region] + 2 ErbB4 [integral to membrane] → ErbB4/ErbB4/HBEGF/HBEGF {active} [integral to membrane]
Where:
  ErbB4/ErbB4/HBEGF/HBEGF {active} = complex of 2 ErbB4 {O4'-phospho-L-tyrosine, O4'-phospho-L-tyrosine at 1056}, 2 HBEGF
Evidence (PubMed): 9135143
Leads to: step 28

28. Complex assembly
Inputs: ErbB4/ErbB4/HBEGF/HBEGF {active}
Takes place in: integral to membrane

29. Complex assembly
Equation: 2 ErbB4 [integral to membrane] + 2 betacellulin (BTC) [extracellular region] → ErbB4/ErbB4/betacellulin/betacellulin {active} [integral to membrane]
Where:
  ErbB4/ErbB4/betacellulin/betacellulin {active} = complex of 2 ErbB4 {O4'-phospho-L-tyrosine}, 2 betacellulin (BTC)
Evidence (PubMed): 9556621, 8570211
Leads to: step 30

30. Complex assembly
Inputs: ErbB4/ErbB4/betacellulin/betacellulin {active}
Takes place in: integral to membrane

31. Complex assembly
Equation: 2 ErbB4 [integral to membrane] + 2 neuregulin 1 beta (NRG1) [extracellular region] → ErbB4/ErbB4/neuregulin 1 beta/neuregulin 1 beta {active, form 2} [integral to membrane]
Where:
  ErbB4/ErbB4/neuregulin 1 beta/neuregulin 1 beta {active, form 2} = complex of 2 neuregulin 1 beta (NRG1), 2 ErbB4 {O4'-phospho-L-tyrosine at 1035, O4'-phospho-L-tyrosine at 1056, O4'-phospho-L-tyrosine at 1128, O4'-phospho-L-tyrosine at 1188, O4'-phospho-L-tyrosine at 1242}
Evidence (PubMed): 17646177, 7929212, 18782861, 12466964, 18721752
Leads to: step 32

32. Complex assembly
Inputs: ErbB4/ErbB4/neuregulin 1 beta/neuregulin 1 beta {active, form 2}
Takes place in: integral to membrane

33. Complex assembly
Equation: 2 ErbB4 CYT2 [integral to membrane] + 2 neuregulin 1 beta (NRG1) [extracellular region] → ErbB4 CYT2/ErbB4 CYT2/neuregulin 1 beta/neuregulin 1 beta {active, form 1} [integral to membrane]
Where:
  ErbB4 CYT2/ErbB4 CYT2/neuregulin 1 beta/neuregulin 1 beta {active, form 1} = complex of 2 neuregulin 1 beta (NRG1), 2 ErbB4 CYT2 {O4'-phospho-L-tyrosine at 1035, O4'-phospho-L-tyrosine at 1128, O4'-phospho-L-tyrosine at 1188, O4'-phospho-L-tyrosine at 1242}
Evidence (PubMed): 10722704, 10353604
Leads to: step 34

34. Complex assembly
Inputs: ErbB4 CYT2/ErbB4 CYT2/neuregulin 1 beta/neuregulin 1 beta {active, form 1}
Takes place in: integral to membrane

35. Complex assembly
Equation: 2 neuregulin 3 (NRG3) [extracellular region] + 2 ErbB4 [integral to membrane] → ErbB4/ErbB4/neuregulin 3/neuregulin 3 {active} [integral to membrane]
Where:
  ErbB4/ErbB4/neuregulin 3/neuregulin 3 {active} = complex of 2 ErbB4 {O4'-phospho-L-tyrosine}, 2 neuregulin 3 (NRG3)
Evidence (PubMed): 9275162, 12466964
Leads to: step 36

36. Complex assembly
Inputs: ErbB4/ErbB4/neuregulin 3/neuregulin 3 {active}
Takes place in: integral to membrane

37. Complex assembly
Equation: 2 ErbB4 [integral to membrane] + 2 neuregulin 2 beta (NRG2) [extracellular region] → ErbB4/ErbB4/neuregulin 2 beta/neuregulin 2 beta {active} [integral to membrane]
Where:
  ErbB4/ErbB4/neuregulin 2 beta/neuregulin 2 beta {active} = complex of 2 ErbB4 {O4'-phospho-L-tyrosine at 1056}, 2 neuregulin 2 beta (NRG2)
Evidence (PubMed): 9168115, 9168114, 14661053, 12466964
Leads to: step 38

38. Complex assembly
Inputs: ErbB4/ErbB4/neuregulin 2 beta/neuregulin 2 beta {active}
Takes place in: integral to membrane

39. Complex assembly
Equation: neuregulin 4 (NRG4) [extracellular region] + ErbB4 [integral to membrane] + EGFR [integral to membrane] → ErbB4/EGFR/neuregulin 4 {active} [integral to membrane]
Where:
  ErbB4/EGFR/neuregulin 4 {active} = complex of ErbB4 {O4'-phospho-L-tyrosine}, neuregulin 4 (NRG4), EGFR {O4'-phospho-L-tyrosine}
Evidence (PubMed): 10348342
Leads to: step 40

40. Complex assembly
Inputs: ErbB4/EGFR/neuregulin 4 {active}
Takes place in: integral to membrane

41. Complex assembly
Equation: ErbB4 [integral to membrane] + neuregulin 1 beta (NRG1) [extracellular region] + EGFR [integral to membrane] → ErbB4/EGFR/neuregulin 1 beta {active} [integral to membrane]
Where:
  ErbB4/EGFR/neuregulin 1 beta {active} = complex of ErbB4 {O4'-phospho-L-tyrosine}, neuregulin 1 beta (NRG1), EGFR {O4'-phospho-L-tyrosine}
Evidence (PubMed): 8617750, 12466964

42. Complex assembly
Equation: TGFA [extracellular region] + erbB3 + EGFR [integral to membrane] → EGFR/ErbB3/TGFA {active} [integral to membrane]
Where:
  EGFR/ErbB3/TGFA {active} = complex of EGFR {O4'-phospho-L-tyrosine at 1016, O4'-phospho-L-tyrosine at 1069, O4'-phospho-L-tyrosine at 1092, O4'-phospho-L-tyrosine at 1110, O4'-phospho-L-tyrosine at 1172, O4'-phospho-L-tyrosine at 1197}, erbB3 {O4'-phospho-L-tyrosine at 1139}, TGFA
Evidence (PubMed): 8702723

43. Complex assembly
Equation: epiregulin (EREG) [extracellular region] + erbB3 + EGFR [integral to membrane] → EGFR/ErbB3/epiregulin {active} [integral to membrane]
Where:
  EGFR/ErbB3/epiregulin {active} = complex of EGFR {O4'-phospho-L-tyrosine at 1016, O4'-phospho-L-tyrosine at 1069, O4'-phospho-L-tyrosine at 1092, O4'-phospho-L-tyrosine at 1110, O4'-phospho-L-tyrosine at 1172, O4'-phospho-L-tyrosine at 1197}, epiregulin (EREG), erbB3 {O4'-phospho-L-tyrosine at 1139}
Evidence (PubMed): 9419975

44. Complex assembly
Equation: 2 epiregulin (EREG) [extracellular region] + 2 EGFR [integral to membrane] → EGFR/EGFR/epiregulin/epiregulin {active} [integral to membrane]
Where:
  EGFR/EGFR/epiregulin/epiregulin {active} = complex of 2 epiregulin (EREG), 2 EGFR {O4'-phospho-L-tyrosine at 1092, O4'-phospho-L-tyrosine at 1110, O4'-phospho-L-tyrosine at 1172, O4'-phospho-L-tyrosine at 1197}
Evidence (PubMed): 17389679, 9419975

45. Complex assembly
Equation: EGF [extracellular region] + erbB3 + EGFR [integral to membrane] → EGFR/ErbB3/EGF {active} [integral to membrane]
Where:
  EGFR/ErbB3/EGF {active} = complex of EGFR {O4'-phospho-L-tyrosine at 1016, O4'-phospho-L-tyrosine at 1069, O4'-phospho-L-tyrosine at 1092, O4'-phospho-L-tyrosine at 1110, O4'-phospho-L-tyrosine at 1172, O4'-phospho-L-tyrosine at 1197}, EGF, erbB3 {O4'-phospho-L-tyrosine at 1054, O4'-phospho-L-tyrosine at 1197, O4'-phospho-L-tyrosine at 1222, O4'-phospho-L-tyrosine at 1260, O4'-phospho-L-tyrosine at 1276, O4'-phospho-L-tyrosine at 1289, O4'-phospho-L-tyrosine at 1328}
Evidence (PubMed): 8702723, 7515147, 10527633, 7929151

46. Complex assembly
Equation: 2 betacellulin (BTC) [extracellular region] + 2 EGFR [integral to membrane] → EGFR/EGFR/betacellulin/betacellulin {active} [integral to membrane]
Where:
  EGFR/EGFR/betacellulin/betacellulin {active} = complex of 2 betacellulin (BTC), 2 EGFR {O4'-phospho-L-tyrosine at 1092, O4'-phospho-L-tyrosine at 1110, O4'-phospho-L-tyrosine at 1172, O4'-phospho-L-tyrosine at 1197}
Evidence (PubMed): 15192046, 8570211

47. Complex assembly
Equation: amphiregulin (AREG) [extracellular region] + erbB3 + EGFR [integral to membrane] → EGFR/ErbB3/amphiregulin {active} [integral to membrane]
Where:
  EGFR/ErbB3/amphiregulin {active} = complex of EGFR {O4'-phospho-L-tyrosine at 1016, O4'-phospho-L-tyrosine at 1069, O4'-phospho-L-tyrosine at 1092, O4'-phospho-L-tyrosine at 1110, O4'-phospho-L-tyrosine at 1172, O4'-phospho-L-tyrosine at 1197}, erbB3 {O4'-phospho-L-tyrosine at 1139}, amphiregulin (AREG)
Evidence (PubMed): 8702723

48. Complex assembly
Equation: 2 TGFA [extracellular region] + 2 EGFR [integral to membrane] → EGFR/EGFR/TGFA/TGFA {active} [integral to membrane]
Where:
  EGFR/EGFR/TGFA/TGFA {active} = complex of 2 EGFR {O4'-phospho-L-tyrosine at 1092, O4'-phospho-L-tyrosine at 1110, O4'-phospho-L-tyrosine at 1172, O4'-phospho-L-tyrosine at 1197}, 2 TGFA
Evidence (PubMed): 6254071, 8702723, 6315706, 6265789

49. Complex assembly
Equation: 2 HBEGF [extracellular region] + 2 EGFR [integral to membrane] → EGFR/EGFR/HBEGF/HBEGF {active} [integral to membrane]
Where:
  EGFR/EGFR/HBEGF/HBEGF {active} = complex of 2 HBEGF, EGFR {O4'-phospho-L-tyrosine at 1092, O4'-phospho-L-tyrosine at 1110, O4'-phospho-L-tyrosine at 1172, O4'-phospho-L-tyrosine at 1197}, EGFR {active, O4'-phospho-L-tyrosine at 1092, O4'-phospho-L-tyrosine at 1110, O4'-phospho-L-tyrosine at 1172, O4'-phospho-L-tyrosine at 1197}
Evidence (PubMed): 7991602, 1840698

50. Complex assembly
Equation: 2 amphiregulin (AREG) [extracellular region] + 2 EGFR [integral to membrane] → EGFR/EGFR/amphiregulin/amphiregulin {active} [integral to membrane]
Where:
  EGFR/EGFR/amphiregulin/amphiregulin {active} = complex of 2 EGFR {O4'-phospho-L-tyrosine at 1092, O4'-phospho-L-tyrosine at 1110, O4'-phospho-L-tyrosine at 1172, O4'-phospho-L-tyrosine at 1197}, 2 amphiregulin (AREG)
Evidence (PubMed): 7679104, 2466334, 19173594

Participating genes (15): AREG, BTC, EGF, EGFR, ERBB2, ERBB3, ERBB4, EREG, HBEGF, HSP90AA1, NRG1, NRG2, NRG3, NRG4, TGFA